maltotriose
Mus musculus, Comparative Toxicogenomics Database, MeSH C008317

Effects on cell and tissue processes:
- NFE2L2 protein affects the reaction [[sodium arsenite results in increased carbohydrate metabolic process] which results in increased abundance of maltotriose], in Liver (PMID 33933676)
- [sodium arsenite results in increased carbohydrate metabolic process] which results in increased abundance of maltotriose, in Liver (PMID 33933676)
- SQSTM1 protein affects the reaction [[sodium arsenite results in increased carbohydrate metabolic process] which results in increased abundance of maltotriose], in Liver (PMID 33933676)
- [furan affects xenobiotic metabolic process] which results in decreased abundance of maltotriose, in Liver (PMID 32251705)
- rhodioloside inhibits the reaction [[furan affects xenobiotic metabolic process] which results in decreased abundance of maltotriose], in Liver (PMID 32251705)
